YY1: pathway-derived functional interactions
Reactome functional interaction network. Organism: Homo sapiens.

YY1 acts on [activation, expression control] TP53.
YY1 acts on [activation] CETN2, COPS2, COPS3, COPS4, COPS5, COPS6, COPS7A, COPS7B, COPS8, CUL4A, CUL4B, DDB1, DDB2, GPS1, RAD23B, RBX1, XPC.
YY1 acts on [expression control, same complex, shared input] NCOA3, PAGR1, RPTOR.
YY1 acts on [expression control, same complex] ACTR8, HCFC1, INO80B.
YY1 acts on [expression control] ADIRF, ADTRP, AGT, AIP, ALKBH8, ARHGAP24, ASCL1, ATF4, AUTS2, BAX, BCLAF1, BRCA1, CATSPERG, CBX5, CCDC124, CCNK, CD4, CD79B, CDK5RAP2, CHTOP, CIAPIN1, CIITA, CLDN5, COMT, CRADD, CRK, CRKL, CSNK2A1, CXXC1, DAXX, DCAF6, DCN, DDX17, DEAF1, DEDD, DLK1, DMRT2, ECD, ECE1, EDN1, EHF, EIF4A1, EIF4G2, EPC1, ERBB3, ERH, ETV4, FANCA, FBXL19, FBXO31, FCER2, FGB, FIZ1, FN1, FOXF1, GPATCH3, GRHL3, GSC, H2AX, HAMP, HEPACAM, HIPK1, HLA-DRB1, HLF, HNF1A, HNRNPD, HOXD1, HPN, IER2, IFI27, IGSF1, IL4I1, ING4, IRF2, IRX4, ITGAX, ITGB1BP1, JMJD6, KAT7, KATNAL1, KIAA0319L, KMT2E, KRT6A, KRTDAP, LAMA3, LRIF1, LRRC32, LRRC8A, MAP3K4, MBD1, MED25, METTL23, METTL3, MKKS, MLH1, MSC, NDRG3, NELFA, NFKBIB, NOD2, NOP53, NPNT, NR0B2, NR1H3, NR5A1, NRF1, ODAD3, ODAM, PHF19, PKP1, PLCG2, PMF1, PNKP, PRMT1, PSMC5, PTBP1, QKI, RACGAP1, RACK1, RAF1, RBM39, RBP4, RPA2, RRM1, RUNX3, RXRB, SAFB2, SASS6, SEMA3A, SEPTIN2, SEPTIN7, SERPINE2, SERPINF1, SERPINF2, SF3B3, SHLD1, SHOX, SIRT2, SKAP1, SLC39A7, SNX5, SON, SP140, SP5, SPIB, SRCAP, SRP9, SRSF2, STAP1, STAT5A.
YY1 acts on [expression control] SUPT5H, SYNE1, TAF5, TAF6, TAF8, TBX21, TESC, TFF1, THAP1, THAP3, THAP7, TLR6, TLR7, TMED10, TNFRSF1A, TPGS1, TRIM37, TSC1, UBE2L3, USF1, USP21, VIM, WRAP53, ZBTB11, ZBTB17, ZBTB40, ZFP37, ZIM2, ZMYND8, ZNF143, ZNF175, ZNF25, ZNF300, ZNF350, ZNF432, ZNF484, ZNF524, ZNF577, ZNF585A, ZNF585B, ZNF613, ZNF614, ZNF615, ZNF649, ZNF689, ZNF747, ZNF764, ZNF785, ZNF793, ZNF81.
YY1 acts on and is inhibited (-) by [activation, inhibition] E2F7, ENO1, MYCBP.
YY1 is acted on by [activation, same complex, shared input] CREBBP, EP300.
YY1 is acted on by [activation] KAT2B.
YY1 is functionally linked, without direction, to [same complex, shared input] ASH2L, BAP1, DPY30, E2F3, HDAC1, HDAC2, HDAC3, KDM6A, KMT2C, KMT2D, MDM2, MLST8, MTOR, NCOA6, NOTCH1, PAX6, PAXIP1, POLR2A, POLR2B, POLR2C, POLR2D, POLR2E, POLR2F, POLR2G, POLR2H, POLR2I, POLR2J, POLR2K, POLR2L, PPARGC1A, RBBP5, SAP30, TFAP2A, TFCP2, TFDP1, TFDP2, UBE2D1, UCHL5, WDR5.
YY1 is functionally linked, without direction, to [same complex] ACTB, ACTL6A, ACTR5, ASXL1, ASXL2, E2F2, EED, EZH2, FOXK1, FOXK2, H3-3A, H3C1, H3C15, H4C1, INO80, INO80C, INO80D, INO80E, MCRS1, NCOR1, NFRKB, OGT, PCGF2, RARA, RARB, RBBP4, RBBP7, RUVBL1, RXRA, RYBP, SUZ12, TFPT.
YY1 is functionally linked, without direction, to [same reaction] HES1.
YY1 is functionally linked, without direction, to [shared input] FOXA1, GATA3.